Organism: Plasmodium falciparum 3D7
Source: Malaria Parasite Metabolic Pathways (MPMP)

Proteins in the map:
- PF3D7_0621000

This is the pathway lnrna
